superpathway of menaquinol-8 biosynthesis I

10 reactions in ModelSEED biochemistry, ordered through shared intermediates.

1. unnamed reaction (rxn45134): (nothing) => Chorismate. EC 5.4.4.2
2. chorismate hydroxymutase (rxn01258): Chorismate <=> Isochorismate. EC 5.4.4.2, 5.4.99.6; dG'0 0.2 +/- 0.1 kcal/mol (openTECR)
3. 2-succinyl-5-enolpyruvyl-6-hydroxy-3-cyclohexene-1-carboxylate synthase (rxn11702): 2-Oxoglutarate + H+ + Isochorismate <=> CO2 + 2-Succinyl-5-enolpyruvyl-6-hydroxy-3-cyclohexene-1-carboxylate. EC 2.2.1.9
4. 2-succinyl-6-hydroxy-2,4-cyclohexadiene-1-carboxylate synthase (rxn11703): 2-Succinyl-5-enolpyruvyl-6-hydroxy-3-cyclohexene-1-carboxylate => Pyruvate + SHCHC. EC 4.2.99.20
5. (1R,6R)-6-hydroxy-2-succinylcyclohexa-2,4-diene-1-carboxylate hydrolyase (2-succinylbenzoate-forming) (rxn02832): SHCHC => H2O + Succinylbenzoate. EC 4.2.1.113
6. O-Succinylbenzoate:CoA ligase (AMP-forming) (rxn02831): ATP + CoA + Succinylbenzoate <=> PPi + AMP + Succinylbenzoyl-CoA. EC 6.2.1.26; dG'0 -3.2 +/- 1.6 kcal/mol (dGPredictor)
7. 4-(2-carboxyphenyl)-4-oxobutanoyl-CoA dehydratase (cyclizing) (rxn05024): H+ + Succinylbenzoyl-CoA => H2O + 1,4-Dihydroxy-2-naphthoyl-CoA. EC 4.1.3.36
8. 1,4-dihydroxy-2-naphthoyl-CoA hydrolase (rxn05023): H2O + 1,4-Dihydroxy-2-naphthoyl-CoA => CoA + H+ + 1-4-Dihydroxy-2-naphthoate. EC 3.1.2.28; dG'0 -6.9 +/- 0.4 kcal/mol (eQuilibrator)
9. 1,4-dihydroxy-2-naphthoate octaprenyltransferase (rxn08333): H+ + 1-4-Dihydroxy-2-naphthoate + Farnesylfarnesylgeraniol => CO2 + PPi + 2-Demethylmenaquinol 8. EC 2.5.1.74
10. ADOMET-DMK-METHYLTRANSFER-RXN.c (rxn08130): S-Adenosyl-L-methionine + 2-Demethylmenaquinol 8 <=> S-Adenosyl-homocysteine + H+ + Menaquinol 8. EC 2.1.1.163

Classes: Menaquinol Biosynthesis; Quinol and Quinone Biosynthesis; Cofactor, Prosthetic Group, Electron Carrier, and Vitamin Biosynthesis

Contained in: superpathway of chorismate metabolism

Contains: 2-carboxy-1,4-naphthoquinol biosynthesis; demethylmenaquinol-8 biosynthesis I; menaquinol-8 biosynthesis; superpathway of demethylmenaquinol-8 biosynthesis I